Protein ubiquitination in Acanthamoeba polyphaga mimivirus (APMV)

Class: Protein modification

Member: Probable ubiquitin-conjugating enzyme E2 L709, gene MIMI_L709, UniProt Q5UQ57, EC 2.3.2.23
  S-ubiquitinyl-[E1 ubiquitin-activating enzyme]-L-cysteine + [E2 ubiquitin-conjugating enzyme]-L-cysteine = [E1 ubiquitin-activating enzyme]-L-cysteine + S-ubiquitinyl-[E2 ubiquitin-conjugating enzyme]-L-cysteine.
  Function: Catalyzes the covalent attachment of ubiquitin to other proteins.
  Evidence for the pathway: by sequence model
Member: Probable ubiquitin-conjugating enzyme E2 R521, gene MIMI_R521, UniProt Q5UQ88, EC 2.3.2.23
  S-ubiquitinyl-[E1 ubiquitin-activating enzyme]-L-cysteine + [E2 ubiquitin-conjugating enzyme]-L-cysteine = [E1 ubiquitin-activating enzyme]-L-cysteine + S-ubiquitinyl-[E2 ubiquitin-conjugating enzyme]-L-cysteine.
  Location: Membrane; Single-pass membrane protein
  Function: Catalyzes the covalent attachment of ubiquitin to other proteins.
  Evidence for the pathway: by sequence model
Member: Probable bifunctional E2/E3 enzyme R795, gene MIMI_R795, UniProt Q5UQ40, EC 2.3.2.27, 2.3.2.23
  S-ubiquitinyl-[E2 ubiquitin-conjugating enzyme]-L-cysteine + [acceptor protein]-L-lysine = [E2 ubiquitin-conjugating enzyme]-L-cysteine + N(6)-ubiquitinyl-[acceptor protein]-L-lysine.
  S-ubiquitinyl-[E1 ubiquitin-activating enzyme]-L-cysteine + [E2 ubiquitin-conjugating enzyme]-L-cysteine = [E1 ubiquitin-activating enzyme]-L-cysteine + S-ubiquitinyl-[E2 ubiquitin-conjugating enzyme]-L-cysteine.
  Function: Catalyzes the covalent attachment of ubiquitin to other proteins. Also acts as an E3 ubiquitin-protein ligase.
  Evidence for the pathway: by sequence model
Member: Probable ubiquitin-conjugating enzyme E2 L460, gene UBC (MIMI_L460), UniProt Q5UQC9, EC 2.3.2.23
  S-ubiquitinyl-[E1 ubiquitin-activating enzyme]-L-cysteine + [E2 ubiquitin-conjugating enzyme]-L-cysteine = [E1 ubiquitin-activating enzyme]-L-cysteine + S-ubiquitinyl-[E2 ubiquitin-conjugating enzyme]-L-cysteine.
  Function: Catalyzes the covalent attachment of ubiquitin to other proteins.
  Evidence for the pathway: by sequence model
